Disease: Caulobacter infection
KEGG disease H01148
Category: Bacterial infectious disease

The genus Caulobacter is a gram-negative bacterium characterized by asymmetric cell division and stalk. Although infection with Caulobacter species is rare, a case has been reported in a patient undergoing intermittent peritoneal dialysis.

## Pathogens
* Caulobacter sp.

## Classification
* Genome-based classification of infectious diseases > Bacterial infections > Infections caused by alpha proteobacteria

## Comment
* The isolate in the first report was found to be sensitive to meropenem, imipenem, erythromycin (disk only), aminoglycosides, tetracycline, chloramphenicol, and sulfadiazine.

## References
* Justesen US et al. Report of the first human case of Caulobacter sp. infection. J Clin Microbiol 45:1366-9 (2007) doi:10.1128/JCM.02380-06
